Polystyrenes (part 3 of 3)
Homo sapiens, Comparative Toxicogenomics Database, MeSH D011137

- [[Polystyrenes results in increased abundance of Microplastics] which affects metabolic process] which results in decreased abundance of Hypoxanthine, in Liver, Epithelial Cells, Cell Line, Transformed (PMID 38065500)
- [[Polystyrenes results in increased abundance of Microplastics] which affects metabolic process] which results in decreased abundance of lauric acid, in Liver, Epithelial Cells, Cell Line, Transformed (PMID 38065500)
- [[Polystyrenes results in increased abundance of Microplastics] which affects metabolic process] which results in decreased abundance of linoleoylcarnitine, in Liver, Epithelial Cells, Cell Line, Transformed (PMID 38065500)
- [[Polystyrenes results in increased abundance of Microplastics] which affects metabolic process] which results in decreased abundance of Mestranol, in Liver, Epithelial Cells, Cell Line, Transformed (PMID 38065500)
- [[Polystyrenes results in increased abundance of Microplastics] which affects metabolic process] which results in decreased abundance of Myristic Acid, in Liver, Epithelial Cells, Cell Line, Transformed (PMID 38065500)
- [[Polystyrenes results in increased abundance of Microplastics] which affects metabolic process] which results in decreased abundance of N-acetylglutamic acid, in Liver, Epithelial Cells, Cell Line, Transformed (PMID 38065500)
- [[Polystyrenes results in increased abundance of Microplastics] which affects metabolic process] which results in decreased abundance of N-Acetylneuraminic Acid, in Liver, Epithelial Cells, Cell Line, Transformed (PMID 38065500)
- [[Polystyrenes results in increased abundance of Microplastics] which affects metabolic process] which results in decreased abundance of NAD, in Liver, Epithelial Cells, Cell Line, Transformed (PMID 38065500)
- [[Polystyrenes results in increased abundance of Microplastics] which affects metabolic process] which results in decreased abundance of Oleic Acid, in Liver, Epithelial Cells, Cell Line, Transformed (PMID 38065500)
- [[Polystyrenes results in increased abundance of Microplastics] which affects metabolic process] which results in decreased abundance of oleoylcarnitine, in Liver, Epithelial Cells, Cell Line, Transformed (PMID 38065500)
- [[Polystyrenes results in increased abundance of Microplastics] which affects metabolic process] which results in decreased abundance of oleylamide, in Liver, Epithelial Cells, Cell Line, Transformed (PMID 38065500)
- [[Polystyrenes results in increased abundance of Microplastics] which affects metabolic process] which results in decreased abundance of Palmitic Acid, in Liver, Epithelial Cells, Cell Line, Transformed (PMID 38065500)
- [[Polystyrenes results in increased abundance of Microplastics] which affects metabolic process] which results in decreased abundance of Palmitoylcarnitine, in Liver, Epithelial Cells, Cell Line, Transformed (PMID 38065500)
- [[Polystyrenes results in increased abundance of Microplastics] which affects metabolic process] which results in decreased abundance of Phenylalanine, in Liver, Epithelial Cells, Cell Line, Transformed (PMID 38065500)
- [[Polystyrenes results in increased abundance of Microplastics] which affects metabolic process] which results in decreased abundance of Sphingosine, in Liver, Epithelial Cells, Cell Line, Transformed (PMID 38065500)
- [[Polystyrenes results in increased abundance of Microplastics] which affects metabolic process] which results in decreased abundance of stearoylcarnitine, in Liver, Epithelial Cells, Cell Line, Transformed (PMID 38065500)
- [[Polystyrenes results in increased abundance of Microplastics] which affects metabolic process] which results in decreased abundance of tetraglyme, in Liver, Epithelial Cells, Cell Line, Transformed (PMID 38065500)
- [[Polystyrenes results in increased abundance of Microplastics] which affects metabolic process] which results in decreased abundance of Threonine, in Liver, Epithelial Cells, Cell Line, Transformed (PMID 38065500)
- [[Polystyrenes results in increased abundance of Microplastics] which affects metabolic process] which results in decreased abundance of triethylene glycol methyl ether, in Liver, Epithelial Cells, Cell Line, Transformed (PMID 38065500)
- [[Polystyrenes results in increased abundance of Microplastics] which affects metabolic process] which results in decreased abundance of tripropylene glycol, in Liver, Epithelial Cells, Cell Line, Transformed (PMID 38065500)
- [[Polystyrenes results in increased abundance of Microplastics] which affects metabolic process] which results in decreased abundance of Uridine, in Liver, Epithelial Cells, Cell Line, Transformed (PMID 38065500)
- [[Polystyrenes results in increased abundance of Microplastics] which affects metabolic process] which results in decreased abundance of Uridine Diphosphate Galactose, in Liver, Epithelial Cells, Cell Line, Transformed (PMID 38065500)
- [[Polystyrenes results in increased abundance of Microplastics] which affects metabolic process] which results in increased abundance of 1-methylxanthine, in Liver, Epithelial Cells, Cell Line, Transformed (PMID 38065500)
- [[Polystyrenes results in increased abundance of Microplastics] which affects metabolic process] which results in increased abundance of 7-hydroxyflavanone, in Liver, Epithelial Cells, Cell Line, Transformed (PMID 38065500)
- [[Polystyrenes results in increased abundance of Microplastics] which affects metabolic process] which results in increased abundance of Adenine, in Liver, Epithelial Cells, Cell Line, Transformed (PMID 38065500)
- [[Polystyrenes results in increased abundance of Microplastics] which affects metabolic process] which results in increased abundance of arenobufagin, in Liver, Epithelial Cells, Cell Line, Transformed (PMID 38065500)
- [[Polystyrenes results in increased abundance of Microplastics] which affects metabolic process] which results in increased abundance of aspartyl-phenylalanine, in Liver, Epithelial Cells, Cell Line, Transformed (PMID 38065500)
- [[Polystyrenes results in increased abundance of Microplastics] which affects metabolic process] which results in increased abundance of Curcumin, in Liver, Epithelial Cells, Cell Line, Transformed (PMID 38065500)
- [[Polystyrenes results in increased abundance of Microplastics] which affects metabolic process] which results in increased abundance of estrone sulfate, in Liver, Epithelial Cells, Cell Line, Transformed (PMID 38065500)
- [[Polystyrenes results in increased abundance of Microplastics] which affects metabolic process] which results in increased abundance of Glutathione Disulfide, in Liver, Epithelial Cells, Cell Line, Transformed (PMID 38065500)
- [[Polystyrenes results in increased abundance of Microplastics] which affects metabolic process] which results in increased abundance of Glycine, in Liver, Epithelial Cells, Cell Line, Transformed (PMID 38065500)
- [[Polystyrenes results in increased abundance of Microplastics] which affects metabolic process] which results in increased abundance of hexanoylcarnitine, in Liver, Epithelial Cells, Cell Line, Transformed (PMID 38065500)
- [[Polystyrenes results in increased abundance of Microplastics] which affects metabolic process] which results in increased abundance of Histidine, in Liver, Epithelial Cells, Cell Line, Transformed (PMID 38065500)
- [[Polystyrenes results in increased abundance of Microplastics] which affects metabolic process] which results in increased abundance of histidylserine, in Liver, Epithelial Cells, Cell Line, Transformed (PMID 38065500)
- [[Polystyrenes results in increased abundance of Microplastics] which affects metabolic process] which results in increased abundance of Indican, in Liver, Epithelial Cells, Cell Line, Transformed (PMID 38065500)
- [[Polystyrenes results in increased abundance of Microplastics] which affects metabolic process] which results in increased abundance of Inositol, in Liver, Epithelial Cells, Cell Line, Transformed (PMID 38065500)
- [[Polystyrenes results in increased abundance of Microplastics] which affects metabolic process] which results in increased abundance of maltol, in Liver, Epithelial Cells, Cell Line, Transformed (PMID 38065500)
- [[Polystyrenes results in increased abundance of Microplastics] which affects metabolic process] which results in increased abundance of mono-(2-ethylhexyl)phthalate, in Liver, Epithelial Cells, Cell Line, Transformed (PMID 38065500)
- [[Polystyrenes results in increased abundance of Microplastics] which affects metabolic process] which results in increased abundance of Niacinamide, in Liver, Epithelial Cells, Cell Line, Transformed (PMID 38065500)
- [[Polystyrenes results in increased abundance of Microplastics] which affects metabolic process] which results in increased abundance of Pyridoxal Phosphate, in Liver, Epithelial Cells, Cell Line, Transformed (PMID 38065500)
- [[Polystyrenes results in increased abundance of Microplastics] which affects metabolic process] which results in increased abundance of Pyrrolidonecarboxylic Acid, in Liver, Epithelial Cells, Cell Line, Transformed (PMID 38065500)
- [[Polystyrenes results in increased abundance of Microplastics] which affects metabolic process] which results in increased abundance of Succinic Acid, in Liver, Epithelial Cells, Cell Line, Transformed (PMID 38065500)
- [[Polystyrenes results in increased abundance of Microplastics] which affects metabolic process] which results in increased abundance of Sulindac, in Liver, Epithelial Cells, Cell Line, Transformed (PMID 38065500)
- [[Polystyrenes results in increased abundance of Microplastics] which affects metabolic process] which results in increased abundance of sulindac sulfone, in Liver, Epithelial Cells, Cell Line, Transformed (PMID 38065500)
- [[Polystyrenes results in increased abundance of Microplastics] which affects metabolic process] which results in increased abundance of Synephrine, in Liver, Epithelial Cells, Cell Line, Transformed (PMID 38065500)
- [[Polystyrenes results in increased abundance of Microplastics] which affects metabolic process] which results in increased abundance of Taurine, in Liver, Epithelial Cells, Cell Line, Transformed (PMID 38065500)
- [[Polystyrenes results in increased abundance of Microplastics] which affects metabolic process] which results in increased abundance of Taurochenodeoxycholic Acid, in Liver, Epithelial Cells, Cell Line, Transformed (PMID 38065500)
- [[Polystyrenes results in increased abundance of Microplastics] which affects metabolic process] which results in increased abundance of tegaserod, in Liver, Epithelial Cells, Cell Line, Transformed (PMID 38065500)
- [[Polystyrenes results in increased abundance of Microplastics] which affects metabolic process] which results in increased abundance of Thymine, in Liver, Epithelial Cells, Cell Line, Transformed (PMID 38065500)
- [[Polystyrenes results in increased abundance of Microplastics] which affects metabolic process] which results in increased abundance of ursodoxicoltaurine, in Liver, Epithelial Cells, Cell Line, Transformed (PMID 38065500)
- [[Polystyrenes results in increased abundance of Microplastics] which affects metabolic process] which results in increased abundance of Valine, in Liver, Epithelial Cells, Cell Line, Transformed (PMID 38065500)
- [[Polystyrenes results in increased abundance of Microplastics] which affects metabolic process] which results in increased abundance of Xanthine, in Liver, Epithelial Cells, Cell Line, Transformed (PMID 38065500)
- [[Polystyrenes results in increased abundance of Particulate Matter] which results in increased negative regulation of mitotic cell cycle] which results in increased mitotic S phase, in A549 Cells (PMID 31756791)
- 3-(2,4-dichloro-5-methoxyphenyl)-2-sulfanyl-4(3H)-quinazolinone inhibits the reaction [Polystyrenes analog results in increased negative regulation of ATP biosynthetic process], in Hep G2 Cells (PMID 37084995)
- Acetylcysteine inhibits the reaction [Polystyrenes analog results in increased negative regulation of ATP biosynthetic process], in Hep G2 Cells (PMID 37084995)
- Polystyrenes analog results in increased negative regulation of ATP biosynthetic process, in Hep G2 Cells (PMID 37084995)
- Polystyrenes analog results in increased negative regulation of cell population proliferation, in Macrophages, Cell Line (PMID 36464069)
- 3-(2,4-dichloro-5-methoxyphenyl)-2-sulfanyl-4(3H)-quinazolinone inhibits the reaction [Polystyrenes analog results in increased negative regulation of mitochondrial membrane potential], in Hep G2 Cells (PMID 37084995)
- Acetylcysteine inhibits the reaction [Polystyrenes analog results in increased negative regulation of mitochondrial membrane potential], in Hep G2 Cells (PMID 37084995)
- DNM1L protein promotes the reaction [Polystyrenes analog results in increased negative regulation of mitochondrial membrane potential], in Hep G2 Cells (PMID 37084995)
- Polystyrenes analog results in increased negative regulation of mitochondrial membrane potential, in Macrophages, Cell Line (PMID 36464069)
- Polystyrenes analog results in increased negative regulation of mitochondrial membrane potential, in Hep G2 Cells (PMID 37084995)
- [Polystyrenes results in increased abundance of Microplastics] which results in increased negative regulation of mitochondrial membrane potential, in Hep G2 Cells (PMID 38100851)
- sodium arsenite promotes the reaction [[Polystyrenes results in increased abundance of Microplastics] which results in increased negative regulation of mitochondrial membrane potential], in Hep G2 Cells (PMID 38100851)
- [Polystyrenes results in increased abundance of Particulate Matter] which results in increased negative regulation of mitotic cell cycle, in A549 Cells (PMID 31756791)
- ferrostatin-1 inhibits the reaction [[Polystyrenes results in increased abundance of Microplastics] which results in increased negative regulation of superoxide dismutase activity], in Kidney, Kidney Tubules, Epithelial Cells, Cell Line (PMID 39532264)
- [Polystyrenes results in increased abundance of Microplastics] which results in increased negative regulation of superoxide dismutase activity, in Kidney, Kidney Tubules, Epithelial Cells, Cell Line (PMID 39532264)
- DNM1L protein promotes the reaction [Polystyrenes analog results in increased positive regulation of apoptotic process], in Hep G2 Cells (PMID 37084995)
- Polystyrenes analog results in increased positive regulation of apoptotic process, in Macrophages, Cell Line (PMID 36464069)
- Polystyrenes analog results in increased positive regulation of apoptotic process, in Hep G2 Cells (PMID 37084995)
- [Polystyrenes results in increased abundance of Microplastics] promotes the reaction [sodium arsenite results in increased positive regulation of apoptotic process], in Hep G2 Cells (PMID 38100851)
- [Polystyrenes results in increased abundance of Microplastics] which results in increased positive regulation of autophagosome assembly, in Kidney, Kidney Tubules, Epithelial Cells, Cell Line (PMID 39532264)
- Polystyrenes affects positive regulation of cell death, in Stomach, Epithelial Cells, Cell Line, Tumor (PMID 26585375)
- Fulvestrant inhibits the reaction [Polystyrenes results in increased positive regulation of cell population proliferation], in MCF-7 Cells (PMID 38381479)
- [homosalate co-treated with Polystyrenes] results in increased positive regulation of cell population proliferation, in MCF-7 Cells (PMID 38381479)
- Polystyrenes promotes the reaction [Estradiol results in increased positive regulation of cell population proliferation], in MCF-7 Cells (PMID 38381479)
- Polystyrenes results in increased positive regulation of cell population proliferation, in MCF-7 Cells (PMID 38381479)
- SGK1 protein promotes the reaction [[homosalate co-treated with Polystyrenes] results in increased positive regulation of cell population proliferation], in MCF-7 Cells (PMID 38381479)
- N'-(3,4-dihydroxybenzylidene)-3-hydroxy-2-naphthahydrazide inhibits the reaction [Polystyrenes results in increased positive regulation of endocytosis], in Stomach, Epithelial Cells, Cell Line, Tumor (PMID 26585375)
- Polystyrenes results in increased positive regulation of endocytosis, in Stomach, Epithelial Cells, Cell Line, Tumor (PMID 26585375)
- [Polystyrenes results in increased abundance of Microplastics] which results in increased positive regulation of ferroptosis, in Kidney, Kidney Tubules, Epithelial Cells, Cell Line (PMID 39532264)
- ferrostatin-1 inhibits the reaction [[Polystyrenes results in increased abundance of Microplastics] which results in increased positive regulation of lipid catabolic process], in Kidney, Kidney Tubules, Epithelial Cells, Cell Line (PMID 39532264)
- Polystyrenes analog results in increased positive regulation of lipid catabolic process, in Hep G2 Cells (PMID 37084995)
- [Polystyrenes results in increased abundance of Microplastics] which results in increased positive regulation of lipid catabolic process, in Kidney, Kidney Tubules, Epithelial Cells, Cell Line (PMID 39532264)
- 3-(2,4-dichloro-5-methoxyphenyl)-2-sulfanyl-4(3H)-quinazolinone inhibits the reaction [Polystyrenes analog results in increased positive regulation of reactive oxygen species biosynthetic process], in Hep G2 Cells (PMID 37084995)
- Acetylcysteine inhibits the reaction [Polystyrenes analog results in increased positive regulation of reactive oxygen species biosynthetic process], in Hep G2 Cells (PMID 37084995)
- DNM1L protein promotes the reaction [Polystyrenes analog results in increased positive regulation of reactive oxygen species biosynthetic process], in Hep G2 Cells (PMID 37084995)
- ferrostatin-1 inhibits the reaction [[Polystyrenes results in increased abundance of Microplastics] which results in increased positive regulation of reactive oxygen species biosynthetic process], in Kidney, Kidney Tubules, Epithelial Cells, Cell Line (PMID 39532264)
- Polystyrenes analog results in increased positive regulation of reactive oxygen species biosynthetic process, in Macrophages, Cell Line (PMID 36464069)
- Polystyrenes analog results in increased positive regulation of reactive oxygen species biosynthetic process, in Hep G2 Cells (PMID 37084995)
- [Polystyrenes results in increased abundance of Microplastics] which results in increased positive regulation of reactive oxygen species biosynthetic process, in Kidney, Kidney Tubules, Epithelial Cells, Cell Line (PMID 39532264)
- [[Polystyrenes results in increased abundance of Microplastics] which affects steroid metabolic process] which results in increased progesterone secretion, in Adrenal Glands, Cell Line, Tumor (PMID 39243830)
- [[[Polystyrenes results in increased abundance of Microplastics] which affects steroid metabolic process] which results in increased progesterone secretion] which results in increased secretion of Progesterone, in Adrenal Glands, Cell Line, Tumor (PMID 39243830)
- [Polystyrenes results in increased abundance of Microplastics] which results in increased progesterone secretion, in Adrenal Glands, Cell Line, Tumor (PMID 39243830)
- [[Polystyrenes results in increased abundance of Microplastics] which results in increased progesterone secretion] which results in increased secretion of Progesterone, in Adrenal Glands, Cell Line, Tumor (PMID 39243830)
- Polystyrenes analog results in increased reactive oxygen species metabolic process, in Endothelial Cells, Cell Line (PMID 25102311)
- [[Polystyrenes results in increased abundance of Microplastics] which results in increased susceptibility to Arsenic] which results in increased reactive oxygen species metabolic process, in Liver, Epithelial Cells, Cell Line, Transformed (PMID 38065500)
- [[[Polystyrenes results in increased abundance of Microplastics] which results in increased susceptibility to Arsenic] which results in increased reactive oxygen species metabolic process] which results in increased abundance of Reactive Oxygen Species, in Liver, Epithelial Cells, Cell Line, Transformed (PMID 38065500)
- Polystyrenes results in increased reactive oxygen species metabolic process, in Endothelial Cells, Cell Line (PMID 25102311)
- [Polystyrenes results in increased abundance of Microplastics] which affects steroid metabolic process, in Adrenal Glands, Cell Line, Tumor (PMID 39243830)
- [[Polystyrenes results in increased abundance of Microplastics] which affects steroid metabolic process] which results in decreased secretion of Estriol, in Adrenal Glands, Cell Line, Tumor (PMID 39243830)
- [[Polystyrenes results in increased abundance of Microplastics] which affects steroid metabolic process] which results in increased secretion of 17-alpha-Hydroxyprogesterone, in Adrenal Glands, Cell Line, Tumor (PMID 39243830)
- [[Polystyrenes results in increased abundance of Microplastics] which affects steroid metabolic process] which results in increased secretion of Dihydrotestosterone, in Adrenal Glands, Cell Line, Tumor (PMID 39243830)
- [[Polystyrenes results in increased abundance of Microplastics] which affects steroid metabolic process] which results in increased secretion of Progesterone, in Adrenal Glands, Cell Line, Tumor (PMID 39243830)
- [Microplastics results in increased abundance of Polystyrenes] which results in decreased superoxide dismutase activity, in Human Umbilical Vein Endothelial Cells (PMID 39087870)
- Polystyrenes analog results in decreased wound healing, spreading of cells, in Trophoblasts, Cell Line, Transformed (PMID 39580066)
